Organism: Escherichia coli K-12 MG1655
Source: sRNATarBase 3

Repressed targets (1):
- yejA, oligopeptide ABC transporter periplasmic binding protein YejA: mRNA target

Small RNA: rydC
Regulator gene: ncRNA
